Relations of Homo sapiens LIPT2 in KEGG, through Pathway Commons
The pairs below are inferred automatically from reactions and complexes. Any citations are for those, not for the pair itself.

LIPT2 catalyses a step that follows the step catalysed by AASDHPPT; ELOVL2; ELOVL6.
LIPT2 catalyses a step that precedes the step catalysed by ELOVL2; ELOVL6.